Reaction: Methyl salicylate + H2O = methanol + salicylate
Not balanced or not checked.
Compounds:
- Methyl salicylate (MNXM1093393; biggM:msalc)
- H2O (WATER; mnx:WATER), H2O, charge 0, SMILES [H]O[H]
- methanol (MNXM729799; chebi:17790), CH4O, charge 0, SMILES [H]OC([H])([H])[H]
- salicylate (MNXM730078; chebi:30762), C7H5O3, charge -1, SMILES O=C([O-])C1=C(O)C=CC=C1

The same reaction in each source database:
- BiGG: H2O H2O + Methyl salicylate = H+ + Methanol + Salicylate

Names: RXNQT-4366

Source identifiers: BiGG MSALEST
MetaNetX MNXR159719
